Pathway figure: Model for the immune stimulatory mechanism of the rim101Δ mutant
Paper: Rim Pathway-Mediated Alterations in the Fungal Cell Wall Influence Immune Recognition and Inflammation. Kyla S. Ost, et al. mBio. 2017 Jan-Feb;8(1):e02290-16. PMC5285508, F7

Caption: Model for the immune stimulatory mechanism of the rim101Δ mutant. When C. neoformans enters the host, it senses host environmental cues (elevated pH, increased CO2, high temperature) and uses the Rim101 signaling pathway to adaptively regulate various cellular structures. These adaptations include the organization of its cell wall and the production/attachment of its polysaccharide capsule. Proper cell surface regulation prevents recognition by innate immune receptors. Without Rim101 regulation, the cell wall becomes highly disorganized, resulting in increased chitosan levels, a dramatic increase in chito-oligomer exposure, and impaired capsule attachment. These cell surface defects allow enhanced detection by CARD9- and MyD88-dependent innate immune receptors, leading to increased inflammatory cytokine secretion by host immune cells.
